This subsystem has been encoded to find home for diverse members of the CinA protein family. The prototype of the family, Streptococcal Competence/damage-inducible protein CinA (Martin et al., 1995), is coexpressed with RecA in many Gram(+) species at the onset of competence and also in cells treated with mitomycin C, indicating that this operon could also be DNA damage inducible (Martin et al., 1995). Although the function of CinA homologs in Gram(-) organisms have not been studied, they are included in this SS as well. They are not co-localized with RecA generally.

Bona fide CinA protein contains 2 domains, annotated here as:
-N: Molybdopterin binding motif, CinA N-terminal domain
-C: C-terminal domain of CinA type S (YgaD in EC)
or
-C: C-terminal domain of CinA type E (YfaY in EC)

However, each of these domains can occur as stand-alone proteins, or in fusions with other types of domains as well. The latter are included in this SS as AUX Roles (along with hypothetical families, that CinA domains tend to co-localize with):

>> CDP-diacylglycerol--glycerol-3-phosphate 3-phosphatidyltransferase (EC 2.7.8.5) -> strong colocalization + fusion in Slakia & Eggerthella: fig|471855.4.peg.14, fig|479437.4.peg.2890

>> Phosphatidylglycerophosphatase A (EC 3.1.3.27) -> strong colocalization
>> RecA protein -> strong colocalization
>> DNA mismatch repair protein MutL
>> FMN adenylyltransferase, type 2 eukaryotic -> fusion
>> FIG002344: Hydrolase (HAD superfamily)
>> Hsp33 protein with redox-regulated chaperone activity -> fusion in fig|262722.3.peg.310)
>> Strange 3-domain fusion in Cryptobacterium curtum -> fig|469378.4.peg.433 (assembly mistake?)
>> hypotheticals

YbjD homologs:
The YbjD protein family contains 2 hypothetical domains: the C-terminal TOPRIM (topoisomerase-primase) nucleotidyl transferase/hydrolase domain and the N-terminal ABC-type ATPase domain. The YbjD family shares this architecture with a large number of bacterial and archaeal proteins, often encoded by plasmids, prophages and phages. For example, the bacteriophage P2 protein OLD (=overcome lysogenization defect), which has DNase as well as RNase activity (PMID: 9722641); or subgroup “FIG131328: Predicted ATP-dependent endonuclease of the OLD family”, encoded in Subsystem CBSS-1496.1.peg.2937.
Since overall homology among the members of this supefamiliy is rather low, only the clear homologs of the E. coli protein YbjD (b0876) are associated with this Subsystem

References

Martin B, García P, Castanié MP, Claverys JP. 1995. The recA gene of Streptococcus pneumoniae is part of a competence-induced operon and controls lysogenic induction. Mol Microbiol, 15: 367-379

These are the curators' notes on the SEED subsystem Competence or DNA damage-inducible protein CinA and related protein families.